Complex: Caveolin-1
Species: Homo sapiens
Database: CORUM
Cell line: COS7 cells
Purification: cross-linking study
Reference: PMID 15782218

Subunits (1):
- CAV1 (caveolin 1): Caveolin-1; 2 copies
